CEACAM3 signaling connections
CEACAM3—A Prim(at)e Invention for Opsonin-Independent Phagocytosis of Bacteria. Patrizia Bonsignore, et al. Front Immunol. 2019;10:3160. PMC7026191, F3

CEACAM3 signaling connections. (A) Phosphorylation of CEACAM3 upon bacterial engagement. Localized clustering of CEACAM3 receptors by multivalent, CEACAM-binding bacteria trigger recruitment and activation of several Src family tyrosine kinases, which in turn phosphorylate the ITAM-like sequence in the cytoplasmic domain of the receptor at two tyrosine residues (Y230 and Y241). This phosphorylation event is critical for downstream signaling processes. (B) CEACAM3 signaling to the cytoskeleton. The adaptor protein Nck binds via its SH2 domain to the membrane proximal CEACAM3 phosphotyrosine residue pY230 and recruits the WAVE2 complex to sites of bacterial attachment. Activation of this complex requires a localized increase in GTP-loaded Rac, which is orchestrated by recruitment of the Rac guanine nucleotide exchange factor Vav. Similar to Nck, Vav binds via its SH2 domain to CEACAM3 pY230. Activation of the WAVE2 complex leads to localized activation of Arp2/3 at the site of infection resulting in particle engulfment by actin cytoskeleton-based lamellipodial protrusions. (C) CEACAM3 signaling to the NADPH oxidase. Residue pY230 serves as an interaction platform for the regulatory subunit of phosphatidylinositol 3′ kinase (PI3K). PI3Ks are responsible for the generation of phosphoinositides (PIPs), which regulate the oxidative burst by recruitment of NADPH oxidase subunits p40phox and p47phox. In addition, PIP hydrolysis by CEACAM3-recruited phospholipase C γ (PLCγ) releases the second messengers inositol-(1,4,5)-trisphosphate (IP3) and diacyl glycerol (DAG). Together, they activate the protein kinase C (PKC), which further stimulates the NADPH oxidase complex. (D) CEACAM3 stimulation of neutrophil transcriptional response. CEACAM3 can trigger the NF-κB-mediated transcriptional regulation of IL-8 and other neutrophil chemotactic factors. CEACAM3-initiated NF-κB activation occurs via two distinct routes: the PKCδ/TAK1 pathway and the CARD9/BCL10 pathway depend on Syk localization to phosphorylated CEACAM3.

Automatic matches of the figure's words to Homo sapiens gene names (unchecked): CEACAM3, SRC, HCK, CARD9, BCL10
Automatic matches of the figure's words to Mus musculus gene names (unchecked): Ceacam3, Src, Hck, Fgr, Card9, Bcl10
